DDMU (cpd04041) in ModelSEED biochemistry

formula C14H9Cl3, charge 0, mass 282.0; SMILES ClC=C(c1ccc(Cl)cc1)c1ccc(Cl)cc1; InChIKey LNKQQZFLNUVWQQ-UHFFFAOYSA-N

Synonyms: 1-Chloro-2,2-bis(4'-chlorophenyl)ethylene

KEGG C06637

Formed in:
- H+ + DDE <=> Cl- + DDMU (rxn03580)
- DDD <=> H+ + Cl- + DDMU (rxn03685, EC 4.5.1.-)
Consumed in:
- 2 H+ + DDMU + AH2 <=> DDMS + A (rxn06891)
- 2 H+ + DDMU + 2 e- <=> DDMS (rxn06911, EC 1.3.-.-)